Isoeugenol (cpd07355) in ModelSEED biochemistry

formula C10H12O2, charge 0, mass 164.0; SMILES C/C=C/c1ccc(O)c(OC)c1; InChIKey BJIOGJUNALELMI-ONEGZZNKSA-N

Synonyms: (E)-2-Methoxy-4-(prop-1-enyl)phenol; 1-hydroxy-2-methoxy-4-propenylbenzene; 2-Methoxy-4-[(1E)-1-propenyl]phenol; 2-Methoxy-4-propenylphenol; 2-methoxy-4-(prop-1-en-1-yl)phenol; 2-methoxy-4-[(1E)-prop-1-en-1-yl]phenol; 2-methoxy-4-propenylphenol; 3-Methoxy-4-hydroxy-1-propen-1-ylbenzene

KEGG C10469; MetaCyc ISOEUGENOL; ChEBI 50545

Formed in:
- NADPH + Coniferyl acetate => NADP + Acetate + Isoeugenol (rxn16771, EC 1.1.1.319)
- Anethole => Isoeugenol (rxn25496)
- NADPH + 8-Oxogeranial => NADP + 3 H+ + Isoeugenol (rxn36318, EC 1.1.1.71)
- NADH + 8-Oxogeranial => NAD + 3 H+ + Isoeugenol (rxn36319, EC 1.1.1.71)
Consumed in:
- S-Adenosyl-L-methionine + Isoeugenol <=> S-Adenosyl-homocysteine + H+ + Isomethyleugenol (rxn05007, EC 2.1.1.146, 2.1.1.279)
- O2 + Isoeugenol => Acetaldehyde + Vanillin (rxn54400)